Pathway: dTTP biosynthesis
Organism: Brucella melitensis biotype 1 (strain ATCC 23456 / CCUG 17765 / NCTC 10094 / 16M)

Class: Pyrimidine metabolism

Member: Thymidylate synthase, gene thyA (BMEI0608), UniProt P67042, EC 2.1.1.45
  dUMP + (6R)-5,10-methylene-5,6,7,8-tetrahydrofolate = 7,8-dihydrofolate + dTMP [RHEA:12104]
  Location: Cytoplasm
  Function: Catalyzes the reductive methylation of 2'-deoxyuridine-5'-monophosphate (dUMP) to 2'-deoxythymidine-5'-monophosphate (dTMP) while utilizing 5,10-methylenetetrahydrofolate (mTHF) as the methyl donor and reductant in the reaction, yielding dihydrofolate (DHF) as a by-product. This enzymatic reaction provides an intracellular de novo source of dTMP, an essential precursor for DNA biosynthesis.
  Evidence for the pathway: by sequence model
